Regulon: Rex regulon
Organism: Rhodococcus erythropolis PR4
Source: RegPrecise 3
Regulator type: Transcription factor
Regulation mode: repressor
Size: 9 genes in 4 operons
Method: comparative genomics reconstruction; positions are relative to the first gene's start codon
Biological process: Energy metabolism
Effector: NADH
Regulator family: Rex
Regulator locus tag: RER_16400
Regulog: Rex - Nocardiaceae

Regulated operons:
Operon choD
  Site: TTGTGGTGGTAGTCACAA at -69 (score 5.7)
  choD (RER_19350): Cholesterol oxidase (EC 1.1.3.6)
Operon whiB
  Site: TCGTGAAAGCATTCACAA at -106 (score 6.3)
  whiB (RER_21900): WhiB-family transcriptional regulator involved in differentiation and sporulation
Operon fadD-gpm
  Site: TTGTGACTGTCGTCACGG at -89 (score 4.5)
  fadD (RER_16190): Long-chain-fatty-acid--CoA ligase (EC: 6.2.1.3 )
  gpm (RER_16200): Phosphoglycerate mutase (EC 5.4.2.1)
Operon rex-hemA-hemC-hemD-hemB
  Site: TTGTGCATGGGTTCACAA at -127 (score 5.8)
  rex (RER_16400): Redox-sensitive transcriptional regulator Rex
  hemA (RER_16410): Glutamyl-tRNA reductase (EC 1.2.1.70)
  hemC (RER_16420): Porphobilinogen deaminase (EC 2.5.1.61)
  hemD (RER_16430): Uroporphyrinogen-III methyltransferase (EC 2.1.1.107) / Uroporphyrinogen-III synthase (EC 4.2.1.75)
  hemB (RER_16440): Porphobilinogen synthase (EC 4.2.1.24)
